Pathway: N-acetylneuraminate degradation
Organism: Thermoanaerobacter pseudethanolicus (strain ATCC 33223 / 39E) (Clostridium thermohydrosulfuricum)

Class: Amino-sugar metabolism

Sub-pathway: D-fructose 6-phosphate from N-acetylneuraminate
Step 5 of 5: Glucosamine-6-phosphate deaminase, gene nagB (Teth39_0992), UniProt B0K934, EC 3.5.99.6
  alpha-D-glucosamine 6-phosphate + H2O = beta-D-fructose 6-phosphate + NH4(+) [RHEA:12172]
  Evidence for the pathway: by sequence model
